An enzyme

## Reaction
- 3'-phosphoadenylyl sulfate + quercetin 3-sulfate = adenosine 3',5'-bisphosphate + quercetin 3,3'-bissulfate

## Reactions in KEGG
- 3'-Phosphoadenylyl sulfate + Quercetin 3-sulfate <=> Adenosine 3',5'-bisphosphate + Quercetin 3,3'-bissulfate (R02632)

## Substrates
- 3'-phosphoadenylyl sulfate; quercetin 3-sulfate

## Products
- adenosine 3',5'-bisphosphate; quercetin 3,3'-bissulfate

## Pathways
- Flavone and flavonol biosynthesis (map00944)

This enzyme is quercetin-3-sulfate 3'-sulfotransferase.
EC 2.8.2.26
Class: Transferases > Transferring sulfur-containing groups > Sulfotransferases
Systematic name: 3'-phosphoadenylyl-sulfate:quercetin-3-sulfate 3'-sulfonotransferase
Also called: flavonol 3'-sulfotransferase; 3'-Sulfotransferase; PAPS:flavonol 3-sulfate 3'-sulfotransferase; 3'-phosphoadenylyl-sulfate:quercetin-3-sulfate 3'-sulfotransferase

## History
- EC 2.8.2.26 created 1992

## References
- Varin L and Ibrahim RK. Partial Purification and Characterization of Three Flavonol-Specific Sulfotransferases from Flaveria chloraefolia. Plant Physiol 90:977-81 (1989) PMID:16666908
